Organism: Homo sapiens
Modification: phosphorylation

Substrates and sites (the sources may list a subunit or partner of the modifying enzyme):
CAMKK2: Ser511 [HPRD, KEA, PhosphoSite, phosphoELM; PMID 15209507]
DAPK1: Ser308 [HPRD, KEA, PhosphoSite, phosphoELM; PMID 11579085]
[this protein]: Ser318 [HPRD, KEA, PhosphoSite, SIGNOR, phosphoELM; PMID 11230133]
RPTOR: Ser721 [PhosphoSite, REACH, RLIMS-P, SIGNOR, Sparser; PMID 25361081, 33742137]
STX1A: Ser188 [HPRD, KEA, phosphoELM; PMID 12730201]

Enzyme: DAPK2
Protein name: Death-associated protein kinase 2